# SYNGR2
Organism: Homo sapiens
Identifier: O43760
Protein name: Synaptogyrin-2

Regulation collected from pathway and interaction resources:
MYC (Myc proto-oncogene protein) induces transcription of SYNGR2 [DoRothEA-A, HTRI, HTRIdb, RegNetwork, TRED, DoRothEA confidence A; PMID 12695333]

Intercellular roles and location: intracellular, transmembrane